# LARP6
Organism: Homo sapiens
Identifier: Q9BRS8
Protein name: La-related protein 6

Regulation collected from pathway and interaction resources:
- MTOR (Serine/threonine-protein kinase mTOR) activates LARP6 [PhosphoSite, SIGNOR; PMID 26932461, 28112218]
- AKT1 (RAC-alpha serine/threonine-protein kinase) activates LARP6 [PhosphoSite, SIGNOR; PMID 26932461]
- VIM (Vimentin) activates LARP6 [SIGNOR; PMID 21746880]
- Signalling regulators without a cited paper, each activates LARP6: DYRK2 [PhosphoNetworks, Wang]; FGFR2 [Wang]
- AR (Androgen receptor) regulates transcription of LARP6 [HTRIdb; PMID 20610535]
- E2F4 (Transcription factor E2F4) regulates transcription of LARP6 [HTRIdb; PMID 17531812]
- Phosphorylation at Ser348 by MTOR [PhosphoSite, SIGNOR; PMID 28112218]
- Phosphorylation at Ser409 by MTOR [PhosphoSite, SIGNOR; PMID 28112218]
- Phosphorylation at Ser451 by AKT1 [PhosphoSite, SIGNOR; PMID 26932461]

Intercellular roles and location: intracellular